ADORA2A-CNR1-DRD2 complex
Homo sapiens, CORUM

Synonyms: Adenosine A2A-dopamine D2-cannabinoid CB1 receptor complex;A2AR-D2R-CB1R receptor complex
Functions: G protein-coupled adenosine receptor signaling pathway; G protein-coupled receptor signaling pathway; G protein-coupled dopamine receptor signaling pathway; G protein-coupled purinergic nucleotide receptor signaling pathway; cannabinoid signaling pathway
Disease: In Parkinson’s disease (PD), the equilibrium of the basal ganglia circuits is lost due to the depletion in striatal dopamine caused by degeneration of nigrostriatal dopaminergic neurons. As the degenerative process progresses, dopamine replacement therapy becomes necessary to alleviate motor dysfunction. The L-3,4-dihydroxyphenylalanine (levodopa, L-DOPA) treatment is the most effective means of improving PD motor symptoms as this compound is converted to dopamine leading to activation of D1-like and D2-like dopamine receptors. However, its chronic use is associated with the development of motor complications, including on-off fluctuations and dyskinesias (PMID: 24230991).
Drugs: Whereas heteromers were abundant in the caudate nucleus of both naive and MPTP-treated monkeys, levodopa (L-DOPA) treatment blunted the biochemical fingerprint and led to weak heteromer expression. These findings constitute evidence of altered receptor heteromer expression in pathological conditions and suggest that drugs targeting A2A-CB1-D2 receptor heteromers may be successful to either normalize basal ganglia output or prevent L-DOPA-induced side effects (PMID: 24230991).
Cell line: HEK293T cells
Purification: bioluminescence resonance energy transfer; fluorescent resonance energy transfer
Reference: PMID 18587404

Subunits (3):
- ADORA2A (adenosine A2a receptor): Adenosine receptor A2a
- DRD2 (dopamine receptor D2): D(2) dopamine receptor
- CNR1 (cannabinoid receptor 1): Cannabinoid receptor 1
